# MBF1 regulon

Organism: Saccharomyces cerevisiae S288c
Source: YEASTRACT+
Targets: 197 genes: 0 with DNA binding evidence, 197 with expression evidence, 0 with both
Sign: positive means that the factor raises the gene's expression

Microarray analysis - WT vs TF Deletion (indirect evidence; Reimand 2010, PMID 20385592). Strain BY4741; S288C; R1158. Condition: Standard YPD conditions Dataset ewxtracted from The Longhorn Array Database (LAD). Transcription factor gene deletion. Genes positively regulated (93):
YBR089W, OPY1, GPX2, YPT10, RRP7, YCR018C-A, TRM8, RPL35A, RPL41A, RPL35B, RPL41B, PCL2, YFH1, RPL13A, RPL31A, LHP1, YDL050C, SLX5, YRB1, YDR034C-A, AIM7, DPB4, KIN1, INO2, RUB1,
GIR2, ATC1, YDR209C, CPP2, FCF1, HPT1, YPT31, UBC6, LSM4, LCP5, RPL22B, YFR006W, RPS26A, TAF6, RPL28, YGK1, RPL24A, THG1, YGR079W, RPL11B, DRN1, YGR122C-A, SER2, YGR228W, APL6,
YRF1-3, RPS20, ARG4, DOG1, FSH1, TPM2, SEC28, RPL34B, AGE2, BUD19, BAT2, ELF1, DBR1, MRT4, MTD1, HIF1, MLO50, GIS3, YLR198C, YLR269C, RPL31B, RPS1A, DAT1, RPS1B, RPL13B,
CLN1, YMR321C, YNL303W, IPI3, WHI2, RPS10A, MUM3, MBF1, MSC6, SCP1, PHR1, SAM4, SWI1, YPR002C-A, YPR196W, POP8, HHT1, YDR365W-B

Microarray analysis - WT vs TF Deletion (indirect evidence; Reimand 2010, PMID 20385592). Strain BY4741; S288C; R1158. Condition: Standard YPD conditions Dataset ewxtracted from The Longhorn Array Database (LAD). Transcription factor gene deletion. Genes negatively regulated (104):
ATG42, MBA1, SDS24, GLK1, ATG22, AGP1, HSP30, VCX1, STP4, PST1, YDR222W, YDR344C, IGD1, PCP1, MEP1, CAF130, TPO2, YGR139W, RIE1, COS8, DUR3, EGH1, NRE1, YJL017W, YJR020W,
SFK1, POM33, FRE8, PER33, CCW12, YPS1, YPS3, YLR156W, RSO55, YLR297W, MID2, ORM2, ATG33, YLR374C, STP3, SKI2, PUN1, YLR416C, YLR463C, NDI1, TSL1, TDA9, SPO20, MSS1, RCH1,
YMR103C, YPK2, GAT2, NDE1, YMR181C, ERG12, GAD1, YNL338W, CAF40, CHS1, YGP1, TOP2, AQR1, POR1, YNL033W, YNL019C, PET8, ARE2, SOL1, YNR066C, HPF1, PFK27, IZH4, ATG34, LDS2,
PLB3, COQ10, PFA4, IZH2, YOR019W, YOR024W, HMS1, ECM3, MCP1, HRK1, TPO4, MPD1, FRE3, FRE5, YOR389W, YPL247C, YPL216W, PEP4, CQD1, YDC1, LEE1, ISM1, HST2, CIP1, MCM4,
HOB2, MEP3, GPI18, YRO2

Systematic name: YOR298C-A
Product: multiprotein-bridging factor 1
